1H-3-benzazepin-7-ol, 8-bromo-2,3,4,5-tetrahydro-3-methyl-5-phenyl-
organism not stated, Comparative Toxicogenomics Database, MeSH C044846

Interactions in context:
- 1H-3-benzazepin-7-ol, 8-bromo-2,3,4,5-tetrahydro-3-methyl-5-phenyl- binds to and results in decreased activity of DRD1 protein (PMID 8892103)
